Organism: Homo sapiens

## Subunits
Casein kinase II subunit alpha' (CSNK2A2, UniProt P19784), EC 2.7.11.1. Casein kinases are operationally defined by their preferential utilization of acidic proteins such as caseins as substrates. The alpha and alpha' chains contain the catalytic site. Participates in Wnt signaling. CK2 phosphorylates 'Ser-392' of p53/TP53 following UV irradiation
Casein kinase 2 beta polypeptide (CSNK2B, UniProt P67870)

Enzyme or complex: Casein kinase II (beta-dimer, alpha'-dimer)